Pathway figure: CBL-CIPK pathway during stimuli
Paper: The CBL–CIPK Pathway in Plant Response to Stress Signals. Xiao Ma, et al. Int J Mol Sci. 2020 Aug;21(16):5668. PMC7461506, Figure 5

Caption: A model of CBL-CIPK pathway during stimuli. CBLs combine with the Ca2+ increased by stimuli, and activate the CIPKs in response to relevant stresses. The solid lines represent the classical Ca2+/CBL-CIPK signaling. The atypical function of CBLs and the target protein PP2C are shown with dotted lines.
